ARHGEF7: pathway-derived functional interactions
Reactome functional interaction network. Organism: Homo sapiens.

- ARHGEF7 acts on [activation, same complex, shared input] CDC42.
- ARHGEF7 acts on [catalysis, same complex, shared input] RPS27A, UBA52, UBB, UBC.
- ARHGEF7 acts on [catalysis] MYL12A, RHOA, RHOB, RHOC.
- ARHGEF7 acts on and is acted on by [activation, catalysis, same complex, shared input] RAC1.
- ARHGEF7 is acted on by [activation, same complex, shared input] FYN, PTK2, SRC, YES1.
- ARHGEF7 is acted on by [catalysis] CAMK1.
- ARHGEF7 is acted on by [expression control] EP300.
- ARHGEF7 is functionally linked, without direction, to [predicted, same complex] PAK2.
- ARHGEF7 is functionally linked, without direction, to [same complex, same reaction] CHRM1, CHRNA1.
- ARHGEF7 is functionally linked, without direction, to [same complex, shared input] AREG, BTC, CBL, EFNB1, EFNB2, EFNB3, EGF, EGFR, EPGN, EPHB1, EPHB2, EPHB3, EPHB4, EPHB6, EREG, GIT1, GIT2, GRB2, HBEGF, ILK, LAMA3, LAMA5, LAMC1, LAMC2, NCK2, PAK1, PAK3, PXN, RAPSN, SH3GL2, SH3KBP1, TGFA.
- ARHGEF7 is functionally linked, without direction, to [same complex] AGRN, DAG1, DMD, ITGB1, JAK2, NCK1, PAK4, PAK5, PAK6, PLCG1.
- ARHGEF7 is functionally linked, without direction, to [same reaction] CALM3.
- ARHGEF7 is functionally linked, without direction, to [shared input] AURKA.